Reaction: S-adenosyl-L-homocysteine (MNXM1102167) + H(+) (MNXM1) + 4alpha-methyl-5alpha-cholest-7-en-3beta-ol (MNXM736078) = S-adenosyl-L-methionine (MNXM1363767) + lathosterol (MNXM810)
Mass and charge balanced.
Compounds:
- S-adenosyl-L-homocysteine (MNXM1102167; chebi:57856), C14H20N6O5S, charge 0, SMILES NC1=NC=NC2=C1N=CN2[C@@H]1O[C@H](CSCC[C@H]([NH3+])C(=O)[O-])[C@@H](O)[C@H]1O
- H(+) (MNXM1; mnx:PROTON), H, charge 1, SMILES [H+]
- 4alpha-methyl-5alpha-cholest-7-en-3beta-ol (MNXM736078; chebi:18378), C28H48O, charge 0, SMILES CC(C)CCC[C@@H](C)[C@H]1CC[C@H]2C3=CC[C@H]4[C@H](C)[C@@H](O)CC[C@]4(C)[C@H]3CC[C@]12C
- S-adenosyl-L-methionine (MNXM1363767; chebi:59789), C15H23N6O5S, charge 1, SMILES C[S+](CC[C@H]([NH3+])C(=O)[O-])C[C@H]1O[C@@H](N2C=NC3=C2N=CN=C3N)[C@H](O)[C@@H]1O
- lathosterol (MNXM810; chebi:17168), C27H46O, charge 0, SMILES CC(C)CCC[C@@H](C)[C@H]1CC[C@H]2C3=CC[C@H]4C[C@@H](O)CC[C@]4(C)[C@H]3CC[C@]12C

The same reaction in each source database:
- MetaCyc: S-adenosyl-L-methionine + lathosterol => H+ + 4alpha-methyl-5alpha-cholest-7-en-3beta-ol + S-adenosyl-L-homocysteine
- ModelSEED: S-Adenosyl-homocysteine + H+ + lophenol = S-Adenosyl-L-methionine + Lathosterol
- ModelSEED: S-Adenosyl-L-methionine + Lathosterol = S-Adenosyl-homocysteine + H+ + Lophenol

Names: RXN-4287.c

Source identifiers: MetaCyc RXN-4287, ModelSEED rxn23919, ModelSEED rxn41333
MetaNetX MNXR121713
